NHP2 (NHP2 ribonucleoprotein homolog (yeast))
Signalling relations curated in SPIKE. Organism: Homo sapiens.

Upstream: MYC activates (+) NHP2 by transcription regulation. MYC putative target genes [Zeller 2006, PMID 17093053]
Interacts with: TRAF6 (Y2H) [PMID 17145710, 17353931]; PRNP [PMID 18482256]